Curated chemical-gene interactions, Comparative Toxicogenomics Database
Organism: Homo sapiens

Interactions in context:
- CYP2C19 protein results in increased metabolism of the compound (PMID 12464242)
- the compound inhibits the reaction [CYP3A4 protein results in increased oxidation of 7-benzyloxy-4-trifluoromethylcoumarin] (PMID 19299527)

Compound: Hexobarbital (MeSH D006591)
